MNXR200604: reaction in the MetaNetX namespace

Reaction: UDP (MNXM1102128) + galactosyl2-(glucosyl)2-(heptosyl)3-Kdo2-lipid A-bisphosphate (Salmonella typhimurium) (MNXM1559503) + H(+) (MNXM1) = UDP-alpha-D-galactose (MNXM1104754) + galactosyl-(1->3)-[galactosyl-(1->6)]-glucosyl-(1->3)-(heptosyl)3-Kdo2-lipid A-bisphosphate (MNXM1132770)
Mass and charge balanced.
Compounds:
- UDP (MNXM1102128; chebi:58223), C9H11N2O12P2, charge -3, SMILES O=C1C=CN([C@@H]2O[C@H](COP(=O)([O-])OP(=O)([O-])[O-])[C@@H](O)[C@H]2O)C(=O)N1
- galactosyl2-(glucosyl)2-(heptosyl)3-Kdo2-lipid A-bisphosphate (Salmonella typhimurium) (MNXM1559503; metacycM:CPD-24559), C155H270N2O83P4, charge -10, SMILES CCCCCCCCCCCCCC(=O)O[C@H](CCCCCCCCCCC)CC(=O)O[C@@H]1[C@@H](NC(=O)C[C@@H](CCCCCCCCCCC)OC(=O)CCCCCCCCCCC)[C@H](OC[C@H]2O[C@H](OP(=O)([O-])[O-])[C@H](NC(=O)C[C@H](O)CCCCCCCCCCC)[C@@H](OC(=O)C[C@H](O)CCCCCCCCCCC)[C@@H]2O)O[C@H](CO[C@]2(C(=O)[O-])C[C@@H](O[C@]3(C(=O)[O-])C[C@@H](O)[C@@H](O)[C@@H]([C@H](O)CO)O3)[C@@H](O[C@H]3O[C@H]([C@@H](O)CO)[C@@H](OP(=O)([O-])[O-])[C@H](O[C@H]4O[C@H]([C@H](O)CO[C@H]5O[C@H]([C@@H](O)CO)[C@@H](O)[C@H](O)[C@@H]5O)[C@@H](OP(=O)([O-])[O-])[C@H](O[C@H]5O[C@H](CO[C@H]6O[C@H](CO)[C@H](O)[C@H](O)[C@H]6O)[C@@H](O)[C@H](O[C@H]6O[C@H](CO)[C@H](O)[C@H](O)[C@H]6O[C@H]6O[C@H](CO)[C@H](O)[C@H](O)[C@H]6O)[C@H]5O)[C@@H]4O)[C@@H]3O)[C@@H]([C@H](O)CO)O2)[C@H]1OP(=O)([O-])[O-]
- H(+) (MNXM1; mnx:PROTON), H, charge 1, SMILES [H+]
- UDP-alpha-D-galactose (MNXM1104754; chebi:66914), C15H22N2O17P2, charge -2, SMILES O=C1C=CN([C@@H]2O[C@H](COP(=O)([O-])OP(=O)([O-])O[C@H]3O[C@H](CO)[C@H](O)[C@H](O)[C@H]3O)[C@@H](O)[C@H]2O)C(=O)N1
- galactosyl-(1->3)-[galactosyl-(1->6)]-glucosyl-(1->3)-(heptosyl)3-Kdo2-lipid A-bisphosphate (MNXM1132770; metacycM:CPD-24154), C149H260N2O78P4, charge -10, SMILES CCCCCCCCCCCCCC(=O)O[C@H](CCCCCCCCCCC)CC(=O)O[C@@H]1[C@@H](NC(=O)C[C@@H](CCCCCCCCCCC)OC(=O)CCCCCCCCCCC)[C@H](OC[C@H]2O[C@H](OP(=O)([O-])[O-])[C@H](NC(=O)C[C@H](O)CCCCCCCCCCC)[C@@H](OC(=O)C[C@H](O)CCCCCCCCCCC)[C@@H]2O)O[C@H](CO[C@]2(C(=O)[O-])C[C@@H](O[C@]3(C(=O)[O-])C[C@@H](O)[C@@H](O)[C@@H]([C@H](O)CO)O3)[C@@H](O[C@H]3O[C@H]([C@@H](O)CO)[C@@H](OP(=O)([O-])[O-])[C@H](O[C@H]4O[C@H]([C@H](O)CO[C@H]5O[C@H]([C@@H](O)CO)[C@@H](O)[C@H](O)[C@@H]5O)[C@@H](OP(=O)([O-])[O-])[C@H](O[C@H]5O[C@H](CO[C@H]6O[C@H](CO)[C@H](O)[C@H](O)[C@H]6O)[C@@H](O)[C@H](O[C@H]6O[C@H](CO)[C@H](O)[C@H](O)[C@H]6O)[C@H]5O)[C@@H]4O)[C@@H]3O)[C@@H]([C@H](O)CO)O2)[C@H]1OP(=O)([O-])[O-]
EC numbers: 2.4.1

The same reaction in each source database:
- MetaCyc RXN1R65-44: UDP-alpha-D-galactose + galactosyl-(1->3)-[galactosyl-(1->6)]-glucosyl-(1->3)-(heptosyl)3-Kdo2-lipid A-bisphosphate => UDP + H+ + galactosyl2-(glucosyl)2-(heptosyl)3-Kdo2-lipid A-bisphosphate (Salmonella typhimurium)
